MNXR129565: omega-amidase

Reaction: 2-oxoglutarate + methanol = 2-ethylsuccinate + H2O
Not balanced or not checked.
Compounds:
- 2-oxoglutarate (MNXM1368744; chebi:16810), C5H4O5, charge -2, SMILES O=C([O-])CCC(=O)C(=O)[O-]
- methanol (MNXM729799; chebi:17790), CH4O, charge 0, SMILES [H]OC([H])([H])[H]
- 2-ethylsuccinate (MNXM164791; chebi:195335), C6H8O4, charge -2, SMILES CCC(CC(=O)[O-])C(=O)[O-]
- H2O (WATER; mnx:WATER), H2O, charge 0, SMILES [H]O[H]
EC numbers: 3.5.1.3 (omega-amidase)

The same reaction in each source database:
- SABIO-RK 10258: H2O + gamma-Methyl-alpha-ketoglutarate = Methanol + 2-Oxoglutarate
